SynGO synapse annotation of Sv2c
Organism: Mus musculus
Type: Gene Ontology causal activity model
Rationale: Fig. 3, 6 and 7: Genetic Deletion of SV2C Results in 32% Reduced Striatal Dopamine Release. Measured with fast-scan cyclic voltametry in the dorsal striatum both at baseline and in presence of nicotine.. Experimental description: SV2C-KO mice. We obtained three lines of C57BL/6 ES cells from the European Conditional Mouse Mutagenesis Program containing the SV2C "knockout- first construct" (63). ES cells containing the construct were injected into blastocysts. Chimeric mice were bred with C57BL/6J mice.

Annotated activities:
1. activity of Sv2c [PMID 28246328]
   part of: regulation of synaptic vesicle exocytosis (occurs in dopaminergic synapse (part of striatum)) [PMID 28246328]

Gene products: Sv2c